Pathway figure: Schematic diagram of TRAIL-induced apoptotic signaling cascades
Paper: Targeting TNF-related apoptosis-inducing ligand (TRAIL) receptor by natural products as a potential therapeutic approach for cancer therapy. Xiaoyun Dai, et al. Exp Biol Med (Maywood). 2015 Jun;240(6):760-773. PMC4935211, F1
Candidate Homo sapiens genes, from OCR of the figure and alias matching: FADD, BID, BAX, XIAP

Caption: A schematic diagram of TRAIL-induced apoptotic signaling cascades. Binding of TRAIL to TRAIL death receptors results in recruitment of the FADD and caspase-8 to form DISC. DISC leads to the cleavage and activation of caspase-8, which can activate caspase effectors and the BH3-only protein Bid. In the extrinsic pathway, activation of caspase-8 is sufficient to activate downstream caspases-3, -6, and -7, leading to cell death. However, in the intrinsic pathway, cleavage of Bid into its truncated form (tBid) is essential to induce cell death. tBid can rapidly translocate to the mitochondria and drive (through Bax and Bak) permeabilization of the outer mitochondrial membrane, releasing mitochondrial cytochrome c and Smac. This process can be blocked by overexpression of Bcl-2 and Bcl-xL. Once in the cytosol, cytochrome c binds to the adaptor Apaf-1 to recruit the initiator caspase-9 into the apoptosome, which can activate caspase-9 and the effector caspases. Release of Smac augments apoptosis by antagonizing the inhibitory effect of XIAP on the various effector caspases. (A color version of this figure is available in the online journal.)
